Curated chemical-gene interactions, Comparative Toxicogenomics Database (part 2 of 2)
Organism: Homo sapiens

- [the compound co-treated with Magnetite Nanoparticles] results in increased expression of NLRC4 mRNA (PMID 26378955)
- [the compound co-treated with Magnetite Nanoparticles] results in increased expression of NNMT mRNA (PMID 26378955)
- [the compound co-treated with Magnetite Nanoparticles] results in decreased expression of NPAS2 mRNA (PMID 26378955)
- [the compound co-treated with Magnetite Nanoparticles] results in increased expression of NPTX1 mRNA (PMID 26378955)
- [the compound co-treated with Magnetite Nanoparticles] results in increased expression of NQO1 mRNA (PMID 26378955)
- [the compound co-treated with Magnetite Nanoparticles] results in decreased expression of NR1D2 mRNA (PMID 26378955)
- [the compound co-treated with Magnetite Nanoparticles] results in increased expression of NRP1 mRNA (PMID 26378955)
- [the compound co-treated with Magnetite Nanoparticles] results in increased expression of NRXN3 mRNA (PMID 26378955)
- [the compound co-treated with Magnetite Nanoparticles] results in increased expression of NUDT11 mRNA (PMID 26378955)
- [the compound co-treated with Magnetite Nanoparticles] results in increased expression of OAS1 mRNA (PMID 26378955)
- [the compound co-treated with Magnetite Nanoparticles] results in increased expression of OAS2 mRNA (PMID 26378955)
- [the compound co-treated with Magnetite Nanoparticles] results in increased expression of OAS3 mRNA (PMID 26378955)
- [the compound co-treated with Magnetite Nanoparticles] results in decreased expression of PAPPA mRNA (PMID 26378955)
- [the compound co-treated with Magnetite Nanoparticles] results in increased expression of PARP12 mRNA (PMID 26378955)
- [the compound co-treated with Magnetite Nanoparticles] results in increased expression of PCBP2 mRNA (PMID 26378955)
- [the compound co-treated with Magnetite Nanoparticles] results in increased expression of PCGF2 mRNA (PMID 26378955)
- [the compound co-treated with Magnetite Nanoparticles] results in increased expression of PCGF5 mRNA (PMID 26378955)
- [the compound co-treated with Magnetite Nanoparticles] results in decreased expression of PDCD6 mRNA (PMID 26378955)
- [the compound co-treated with Magnetite Nanoparticles] results in increased expression of PDE1A mRNA (PMID 26378955)
- [the compound co-treated with Magnetite Nanoparticles] results in increased expression of PDE4B mRNA (PMID 26378955)
- [the compound co-treated with Magnetite Nanoparticles] results in decreased expression of PINK1 mRNA (PMID 26378955)
- [the compound co-treated with Magnetite Nanoparticles] results in increased expression of PIR mRNA (PMID 26378955)
- [the compound co-treated with Magnetite Nanoparticles] results in increased expression of PLAU mRNA (PMID 26378955)
- [the compound co-treated with Magnetite Nanoparticles] results in increased expression of PRDM1 mRNA (PMID 26378955)
- [the compound co-treated with Magnetite Nanoparticles] results in increased expression of PRDM2 mRNA (PMID 26378955)
- [the compound co-treated with Magnetite Nanoparticles] results in increased expression of PRIM2 mRNA (PMID 26378955)
- [the compound co-treated with Magnetite Nanoparticles] results in increased expression of PRKCB mRNA (PMID 26378955)
- [the compound co-treated with Magnetite Nanoparticles] results in increased expression of PTGS1 mRNA (PMID 26378955)
- [the compound co-treated with Magnetite Nanoparticles] results in increased expression of PTPN11 mRNA (PMID 26378955)
- [the compound co-treated with Magnetite Nanoparticles] results in increased expression of PTPN22 mRNA (PMID 26378955)
- [the compound co-treated with Magnetite Nanoparticles] results in increased expression of QPCT mRNA (PMID 26378955)
- [the compound co-treated with Magnetite Nanoparticles] results in increased expression of RAB6A mRNA (PMID 26378955)
- [the compound co-treated with Magnetite Nanoparticles] results in increased expression of RASA2 mRNA (PMID 26378955)
- [the compound co-treated with Magnetite Nanoparticles] results in increased expression of RC3H2 mRNA (PMID 26378955)
- [the compound co-treated with Magnetite Nanoparticles] affects the expression of RHEB mRNA (PMID 26378955)
- [the compound co-treated with Magnetite Nanoparticles] results in increased expression of RIGI mRNA (PMID 26378955)
- [the compound co-treated with Magnetite Nanoparticles] results in decreased expression of RIMKLB mRNA (PMID 26378955)
- [the compound co-treated with Magnetite Nanoparticles] results in increased expression of RNF213 mRNA (PMID 26378955)
- [the compound co-treated with Magnetite Nanoparticles] results in decreased expression of RNF44 mRNA (PMID 26378955)
- [the compound co-treated with Magnetite Nanoparticles] results in decreased expression of RPL37 mRNA (PMID 26378955)
- [the compound co-treated with Magnetite Nanoparticles] affects the expression of RPL37A mRNA (PMID 26378955)
- [the compound co-treated with Magnetite Nanoparticles] affects the expression of RPS27L mRNA (PMID 26378955)
- [the compound co-treated with Magnetite Nanoparticles] results in increased expression of RRM2B mRNA (PMID 26378955)
- [the compound co-treated with Magnetite Nanoparticles] results in increased expression of RSAD2 mRNA (PMID 26378955)
- [the compound co-treated with Magnetite Nanoparticles] results in decreased expression of RSPO3 mRNA (PMID 26378955)
- [the compound co-treated with Magnetite Nanoparticles] results in increased expression of RTN1 mRNA (PMID 26378955)
- [the compound co-treated with Magnetite Nanoparticles] results in increased expression of S100A8 mRNA (PMID 26378955)
- [the compound co-treated with Magnetite Nanoparticles] results in increased expression of S100A9 mRNA (PMID 26378955)
- [the compound co-treated with Magnetite Nanoparticles] results in increased expression of SAMHD1 mRNA (PMID 26378955)
- [the compound co-treated with Magnetite Nanoparticles] results in decreased expression of SAP30L mRNA (PMID 26378955)
- [the compound co-treated with Magnetite Nanoparticles] results in increased expression of SCAPER mRNA (PMID 26378955)
- [the compound co-treated with Magnetite Nanoparticles] results in increased expression of SERPINA1 mRNA (PMID 26378955)
- [the compound co-treated with Magnetite Nanoparticles] results in increased expression of SERPINI1 mRNA (PMID 26378955)
- [the compound co-treated with Magnetite Nanoparticles] results in decreased expression of SFPQ mRNA (PMID 26378955)
- [the compound co-treated with Magnetite Nanoparticles] results in increased expression of SLC11A2 mRNA (PMID 26378955)
- [the compound co-treated with Magnetite Nanoparticles] results in decreased expression of SLC12A3 mRNA (PMID 26378955)
- [the compound co-treated with Magnetite Nanoparticles] results in increased expression of SLC7A11 mRNA (PMID 26378955)
- [the compound co-treated with Magnetite Nanoparticles] results in increased expression of SLC8A1 mRNA (PMID 26378955)
- [the compound co-treated with Magnetite Nanoparticles] results in decreased expression of SMAD6 mRNA (PMID 26378955)
- [the compound co-treated with Magnetite Nanoparticles] results in decreased expression of SMAD7 mRNA (PMID 26378955)
- [the compound co-treated with Magnetite Nanoparticles] results in decreased expression of SMAD9 mRNA (PMID 26378955)
- [the compound co-treated with Magnetite Nanoparticles] results in decreased expression of SMOC1 mRNA (PMID 26378955)
- [the compound co-treated with Magnetite Nanoparticles] results in increased expression of SNAI2 mRNA (PMID 26378955)
- [the compound co-treated with Magnetite Nanoparticles] results in increased expression of SNAP23 mRNA (PMID 26378955)
- [the compound co-treated with Magnetite Nanoparticles] results in increased expression of SOD2 mRNA (PMID 26378955)
- [the compound co-treated with Magnetite Nanoparticles] results in decreased expression of SPP1 mRNA (PMID 26378955)
- [the compound co-treated with Magnetite Nanoparticles] results in decreased expression of SPRY2 mRNA (PMID 26378955)
- [the compound co-treated with Magnetite Nanoparticles] results in increased expression of STAT2 mRNA (PMID 26378955)
- [the compound co-treated with Magnetite Nanoparticles] results in increased expression of STC2 mRNA (PMID 26378955)
- [the compound co-treated with Magnetite Nanoparticles] results in decreased expression of SYTL4 mRNA (PMID 26378955)
- [the compound co-treated with Magnetite Nanoparticles] results in increased expression of TANK mRNA (PMID 26378955)
- [the compound co-treated with Magnetite Nanoparticles] results in increased expression of TATDN3 mRNA (PMID 26378955)
- [the compound co-treated with Magnetite Nanoparticles] results in increased expression of TDO2 mRNA (PMID 26378955)
- [the compound co-treated with Magnetite Nanoparticles] results in decreased expression of TERT mRNA (PMID 26378955)
- [the compound co-treated with Magnetite Nanoparticles] results in decreased expression of TGFB1 mRNA (PMID 26378955)
- [the compound co-treated with Magnetite Nanoparticles] results in decreased expression of TGM5 mRNA (PMID 26378955)
- [the compound co-treated with Magnetite Nanoparticles] results in increased expression of THAP2 mRNA (PMID 26378955)
- [the compound co-treated with Magnetite Nanoparticles] results in increased expression of THBS1 mRNA (PMID 26378955)
- [the compound co-treated with Magnetite Nanoparticles] results in decreased expression of TIMP3 mRNA (PMID 26378955)
- [the compound co-treated with Magnetite Nanoparticles] results in increased expression of TNFAIP3 mRNA (PMID 26378955)
- [the compound co-treated with Magnetite Nanoparticles] results in decreased expression of TNFRSF12A mRNA (PMID 26378955)
- [the compound co-treated with Magnetite Nanoparticles] results in increased expression of TNFSF10 mRNA (PMID 26378955)
- [the compound co-treated with Magnetite Nanoparticles] results in increased expression of TNFSF13B mRNA (PMID 26378955)
- [the compound co-treated with Magnetite Nanoparticles] results in increased expression of TNKS2 mRNA (PMID 26378955)
- [the compound co-treated with Magnetite Nanoparticles] results in increased expression of TNNC1 mRNA (PMID 26378955)
- [the compound co-treated with Magnetite Nanoparticles] results in increased expression of TOP2A mRNA (PMID 26378955)
- [the compound co-treated with Magnetite Nanoparticles] results in decreased expression of TOX2 mRNA (PMID 26378955)
- [the compound co-treated with Magnetite Nanoparticles] results in decreased expression of TPD52L1 mRNA (PMID 26378955)
- [the compound co-treated with Magnetite Nanoparticles] results in increased expression of TRIM22 mRNA (PMID 26378955)
- [the compound co-treated with Magnetite Nanoparticles] results in increased expression of TRIM29 mRNA (PMID 26378955)
- [the compound co-treated with Magnetite Nanoparticles] results in increased expression of TRIM4 mRNA (PMID 26378955)
- [the compound co-treated with Magnetite Nanoparticles] results in increased expression of TRIM5 mRNA (PMID 26378955)
- [the compound co-treated with Magnetite Nanoparticles] results in increased expression of TRIM59 mRNA (PMID 26378955)
- [the compound co-treated with Magnetite Nanoparticles] results in increased expression of TSHZ3 mRNA (PMID 26378955)
- [the compound co-treated with Magnetite Nanoparticles] results in decreased expression of TXN mRNA (PMID 26378955)
- [the compound co-treated with Magnetite Nanoparticles] results in increased expression of UBE2L6 mRNA (PMID 26378955)
- [the compound co-treated with Magnetite Nanoparticles] results in increased expression of USP1 mRNA (PMID 26378955)
- [the compound co-treated with Magnetite Nanoparticles] results in increased expression of USP16 mRNA (PMID 26378955)
- [the compound co-treated with Magnetite Nanoparticles] results in increased expression of USP47 mRNA (PMID 26378955)
- [the compound co-treated with Magnetite Nanoparticles] results in increased expression of UTRN mRNA (PMID 26378955)
- [the compound co-treated with Magnetite Nanoparticles] results in increased expression of UTY mRNA (PMID 26378955)
- [the compound co-treated with Magnetite Nanoparticles] results in decreased expression of VAV3 mRNA (PMID 26378955)
- [the compound co-treated with Magnetite Nanoparticles] results in increased expression of VLDLR mRNA (PMID 26378955)
- [the compound co-treated with Magnetite Nanoparticles] results in increased expression of VTN mRNA (PMID 26378955)
- [the compound co-treated with Magnetite Nanoparticles] results in increased expression of WBP4 mRNA (PMID 26378955)
- [the compound co-treated with Magnetite Nanoparticles] results in increased expression of ZBTB43 mRNA (PMID 26378955)
- [the compound co-treated with Magnetite Nanoparticles] results in increased expression of ZC3H12A mRNA (PMID 26378955)
- [the compound co-treated with Magnetite Nanoparticles] results in increased expression of ZC3H12C mRNA (PMID 26378955)
- [the compound co-treated with Magnetite Nanoparticles] results in increased expression of ZCCHC2 mRNA (PMID 26378955)
- [the compound co-treated with Magnetite Nanoparticles] results in decreased expression of ZCCHC7 mRNA (PMID 26378955)
- [the compound co-treated with Magnetite Nanoparticles] results in increased expression of ZDHHC21 mRNA (PMID 26378955)
- [the compound co-treated with Magnetite Nanoparticles] results in increased expression of ZFP36L1 mRNA (PMID 26378955)
- [the compound co-treated with Magnetite Nanoparticles] results in increased expression of ZFP91 mRNA (PMID 26378955)
- [the compound co-treated with Magnetite Nanoparticles] results in increased expression of ZFR mRNA (PMID 26378955)
- [the compound co-treated with Magnetite Nanoparticles] results in decreased expression of ZFYVE16 mRNA (PMID 26378955)
- [the compound co-treated with Magnetite Nanoparticles] results in increased expression of ZNF117 mRNA (PMID 26378955)
- [the compound co-treated with Magnetite Nanoparticles] results in increased expression of ZNF146 mRNA (PMID 26378955)
- [the compound co-treated with Magnetite Nanoparticles] results in increased expression of ZNF165 mRNA (PMID 26378955)
- [the compound co-treated with Magnetite Nanoparticles] results in increased expression of ZNF253 mRNA (PMID 26378955)
- [the compound co-treated with Magnetite Nanoparticles] results in increased expression of ZNF280D mRNA (PMID 26378955)
- [the compound co-treated with Magnetite Nanoparticles] results in decreased expression of ZNF420 mRNA (PMID 26378955)
- [the compound co-treated with Magnetite Nanoparticles] results in increased expression of ZNF430 mRNA (PMID 26378955)
- [the compound co-treated with Magnetite Nanoparticles] results in increased expression of ZNF518A mRNA (PMID 26378955)
- [the compound co-treated with Magnetite Nanoparticles] results in increased expression of ZNF519 mRNA (PMID 26378955)
- [the compound co-treated with Magnetite Nanoparticles] results in increased expression of ZNF567 mRNA (PMID 26378955)
- [the compound co-treated with Magnetite Nanoparticles] results in increased expression of ZNF572 mRNA (PMID 26378955)
- [the compound co-treated with Magnetite Nanoparticles] results in increased expression of ZNF596 mRNA (PMID 26378955)
- [the compound co-treated with Magnetite Nanoparticles] results in increased expression of ZNF605 mRNA (PMID 26378955)
- [the compound co-treated with Magnetite Nanoparticles] results in increased expression of ZNF644 mRNA (PMID 26378955)
- [the compound co-treated with Magnetite Nanoparticles] results in increased expression of ZNF682 mRNA (PMID 26378955)
- [the compound co-treated with Magnetite Nanoparticles] results in increased expression of ZNF765 mRNA (PMID 26378955)
- [the compound co-treated with Magnetite Nanoparticles] results in increased expression of ZNF804A mRNA (PMID 26378955)
- [the compound co-treated with Magnetite Nanoparticles] results in decreased expression of ZNF831 mRNA (PMID 26378955)
- [the compound co-treated with Magnetite Nanoparticles] results in decreased expression of ZNF836 mRNA (PMID 26378955)
- [the compound co-treated with Magnetite Nanoparticles] results in increased expression of ZNF93 mRNA (PMID 26378955)
- [the compound co-treated with Magnetite Nanoparticles] results in increased expression of ZUP1 mRNA (PMID 26378955)

Compound: Succimer (MeSH D004113)
